bis(beta-glucosyluronate)bilirubin (Homo sapiens): relations recorded in Recon X
The pairs below are inferred automatically from reactions and complexes. Any citations are for those, not for the pair itself.

bis(beta-glucosyluronate)bilirubin is produced from UDP-alpha-D-glucuronate(3-) [PMID 1339448, 3082969, 4639028, 6654901, 6796486, 6806320 and 2 more]; bilirubin(2-) [PMID 9295054, 15117964]; mono(glucosyluronic acid)bilirubin(2-) [PMID 6806320].